Reaction: alpha-D-Man-(1->2)-alpha-D-Man-(1->2)-beta-D-Man-(1->3)-GlcNAc-PP-undecaprenol (MNXM1132503) + beta-D-Glc-PP-Und (MNXM818882) = alpha-D-Man-(1->2)-alpha-D-Man-(1->2)-beta-D-Man-(1->3)-[alpha-D-Glc-(1->6)-]-alpha-D-GlcNAc-PP-undecaprenol (MNXM1132693) + di-trans,octa-cis-undecaprenyl phosphate (MNXM1372532) + H(+) (MNXM1)
Mass and charge balanced.

The same reaction in each source database:
- MetaCyc: beta-D-Glc-PP-Und + alpha-D-Man-(1->2)-alpha-D-Man-(1->2)-beta-D-Man-(1->3)-GlcNAc-PP-undecaprenol => alpha-D-Man-(1->2)-alpha-D-Man-(1->2)-beta-D-Man-(1->3)-[alpha-D-Glc-(1->6)-]-alpha-D-GlcNAc-PP-undecaprenol + di-trans,octa-cis-undecaprenyl phosphate + H+

Names: O:6,14 O antigen GlcNAc alpha-(1,6)-glucosyltransferase
EC numbers: 2.4.1
Source identifiers: MetaCyc RXN-22051
MetaNetX MNXR193623
